Prdx1 (MGI:MGI:99523)
Organism: Mus musculus
Type: Gene Ontology causal activity model

Annotated activities:
- Prdx1 acts causally upstream of or within response to reactive oxygen species [PMID 12891360]
- Prdx1 acts causally upstream of, negative effect (-) canonical NF-kappaB signal transduction [PMID 15858817]
- Prdx1 acts causally upstream of or within hydrogen peroxide catabolic process [GO_REF:0000008]
- Prdx1 acts causally upstream of or within regulation of stress-activated MAPK cascade [PMID 16880205]
- Prdx1 acts causally upstream of or within erythrocyte homeostasis [PMID 12891360]
- Prdx1 acts causally upstream of or within natural killer cell mediated cytotoxicity [PMID 12891360]
- Prdx1 acts causally upstream of or within response to oxidative stress [PMID 8360158]
- Prdx1 acts causally upstream of or within removal of superoxide radicals [PMID 16170382]
- Prdx1 acts causally upstream of or within cell population proliferation (acts on population of fibroblast) [PMID 12891360]
- Prdx1 has peroxidase activity [GO_REF:0000008]
Other statements:
- Prdx1 (located in cytoplasm) [GO_REF:0000008]
- Prdx1 (located in mitochondrion) [PMID 18614015]
- Prdx1 (located in nucleus) [GO_REF:0000008]